Peptidoglycan biosynthesis in Aliivibrio salmonicida (strain LFI1238) (Vibrio salmonicida (strain LFI1238))

Class: Cell wall biogenesis

Member: Probable peptidoglycan glycosyltransferase FtsW, gene ftsW (VSAL_I2645), UniProt B6ELH6, EC 2.4.99.28
  [GlcNAc-(1->4)-Mur2Ac(oyl-L-Ala-gamma-D-Glu-L-Lys-D-Ala-D-Ala)](n)-di-trans,octa-cis-undecaprenyl diphosphate + beta-D-GlcNAc-(1->4)-Mur2Ac(oyl-L-Ala-gamma-D-Glu-L-Lys-D-Ala-D-Ala)-di-trans,octa-cis-undecaprenyl diphosphate = [GlcNAc-(1->4)-Mur2Ac(oyl-L-Ala-gamma-D-Glu-L-Lys-D-Ala-D-Ala)](n+1)-di-trans,octa-cis-undecaprenyl diphosphate + di-trans,octa-cis-undecaprenyl diphosphate + H(+) [RHEA:23708]
  Location: Cell inner membrane; Multi-pass membrane protein
  Function: Peptidoglycan polymerase that is essential for cell division.
  Evidence for the pathway: by sequence model
Member: Phospho-N-acetylmuramoyl-pentapeptide-transferase, gene mraY (VSAL_I2647), UniProt B6ELH8, EC 2.7.8.13
  UDP-N-acetyl-alpha-D-muramoyl-L-alanyl-gamma-D-glutamyl-meso-2,6-diaminopimeloyl-D-alanyl-D-alanine + di-trans,octa-cis-undecaprenyl phosphate = di-trans,octa-cis-undecaprenyl diphospho-N-acetyl-alpha-D-muramoyl-L-alanyl-D-glutamyl-meso-2,6-diaminopimeloyl-D-alanyl-D-alanine + UMP [RHEA:28386]
  Cofactors: Mg(2+)
  Location: Cell inner membrane; Multi-pass membrane protein
  Function: Catalyzes the initial step of the lipid cycle reactions in the biosynthesis of the cell wall peptidoglycan: transfers peptidoglycan precursor phospho-MurNAc-pentapeptide from UDP-MurNAc-pentapeptide onto the lipid carrier undecaprenyl phosphate, yielding undecaprenyl-pyrophosphoryl-MurNAc-pentapeptide, known as lipid I.
  Evidence for the pathway: by sequence model
Member: UDP-N-acetylglucosamine 1-carboxyvinyltransferase, gene murA (VSAL_I0511), UniProt B6EMB5, EC 2.5.1.7
  phosphoenolpyruvate + UDP-N-acetyl-alpha-D-glucosamine = UDP-N-acetyl-3-O-(1-carboxyvinyl)-alpha-D-glucosamine + phosphate [RHEA:18681]
  Location: Cytoplasm
  Evidence for the pathway: by sequence model
Member: UDP-N-acetylmuramate--L-alanine ligase, gene murC (VSAL_I2643), UniProt B6ELH4, EC 6.3.2.8
  UDP-N-acetyl-alpha-D-muramate + L-alanine + ATP = UDP-N-acetyl-alpha-D-muramoyl-L-alanine + ADP + phosphate + H(+) [RHEA:23372]
  Location: Cytoplasm
  Function: Cell wall formation.
  Evidence for the pathway: by sequence model
Member: UDP-N-acetylmuramoylalanine--D-glutamate ligase, gene murD (VSAL_I2646), UniProt B6ELH7, EC 6.3.2.9
  UDP-N-acetyl-alpha-D-muramoyl-L-alanine + D-glutamate + ATP = UDP-N-acetyl-alpha-D-muramoyl-L-alanyl-D-glutamate + ADP + phosphate + H(+) [RHEA:16429]
  Location: Cytoplasm
  Evidence for the pathway: by sequence model
Member: UDP-N-acetylglucosamine--N-acetylmuramyl-(pentapeptide) pyrophosphoryl-undecaprenol N-acetylglucosamine transferase, gene murG (VSAL_I2644), UniProt B6ELH5, EC 2.4.1.227
  di-trans,octa-cis-undecaprenyl diphospho-N-acetyl-alpha-D-muramoyl-L-alanyl-D-glutamyl-meso-2,6-diaminopimeloyl-D-alanyl-D-alanine + UDP-N-acetyl-alpha-D-glucosamine = di-trans,octa-cis-undecaprenyl diphospho-[N-acetyl-alpha-D-glucosaminyl-(1->4)]-N-acetyl-alpha-D-muramoyl-L-alanyl-D-glutamyl-meso-2,6-diaminopimeloyl-D-alanyl-D-alanine + UDP + H(+) [RHEA:31227]
  Location: Cell inner membrane; Peripheral membrane protein; Cytoplasmic side
  Function: Cell wall formation. Catalyzes the transfer of a GlcNAc subunit on undecaprenyl-pyrophosphoryl-MurNAc-pentapeptide (lipid intermediate I) to form undecaprenyl-pyrophosphoryl-MurNAc-(pentapeptide)GlcNAc (lipid intermediate II).
  Evidence for the pathway: by sequence model
Member: Glutamate racemase, gene murI (VSAL_I2884), UniProt B6ENT1, EC 5.1.1.3
  L-glutamate = D-glutamate [RHEA:12813]
  Evidence for the pathway: by sequence model
